Text mining of the figure suggests these Homo sapiens genes: FRMD6, MMP1, ZEB1, TWIST1
Text mining of the figure suggests these Mus musculus genes: Par3, Frmd6, Lat, Zeb1, Twist1

Caption: Elevated expression of Par3 promotes PCa metastasis via Hippo pathway inactivation. In PCa, Elevated expression of Par3 enhances its interaction with KIBRA to form a Par3/aPKC/KIBRA complex so to dissociate KIBRA/Merlin/FRMD6 complex. As a result, the interaction of KIBRA with LATS is attenuated and phosphorylation of LATS and downstream YAP is decreased to enhance the nuclear translocation of YAP, which promotes transcription of several pro-metastatic genes by conjunction of YAP with TEAD transcription factors. p: phosphorylation
Paper: Elevated expression of Par3 promotes prostate cancer metastasis by forming a Par3/aPKC/KIBRA complex and inactivating the hippo pathway. Pei-Jie Zhou, et al. J Exp Clin Cancer Res. 2017;36:139. PMC5633884, F7
Pathway figure: Elevated expression of Par3 promotes PCa metastasis via Hippo pathway inactivation
